p21 protein (Cdc42/Rac)-activated kinase 4 (gene PAK4, UniProt Q17QZ0, BMDBP01181)

Organism: Bos taurus
Type: enzyme
General function: Involved in ATP binding

Associated metabolites
ADP